NCOR-HDAC3
Signalling relations curated in SPIKE. Organism: Homo sapiens.
multiprotein complexes that represses transcription of a plethora of genes.

Oncogene (2007) 26, 5439-5449

Complex with members: HDAC3, NCOR1, TBL1Y, TBL1XR1, GPS2
Upstream: TRIM28 activates (+) NCOR-HDAC3 by physical interaction, acting on TBL1XR1 [Underhill 2000, PMID 11013263]
Downstream: NCOR-HDAC3 activates (+) the regulation of H2A by DZIP3 by physical interaction, acting on DZIP3 [Zhou 2008, PMID 18206970]
Downstream: NCOR-HDAC3 activates (+) DZIP3 by physical interaction. Involved in the recruitment [Zhou 2008, PMID 18206970]
Downstream: NCOR-HDAC3 activates (+) the regulation of PPARG by NR2F2 by mrna stability, acting on NR2F2 [Okamura 2010, PMID 20592862]